Organism: Plasmodium falciparum 3D7
Source: Malaria Parasite Metabolic Pathways (MPMP)

Proteins in the map:
- ankyrin-repeat protein: PF3D7_1313900 (ankyrin-repeat protein, putative)
- cell division cycle protein 20 homolog: PF3D7_1026400 (cell division cycle protein 20 homolog, putative)
- chromatin assembly factor 1 protein WD40 domain: PF3D7_0110700 (chromatin assembly factor 1 subunit c, putative; caf1c; rbap48)
- heterochromatin protein 1: PF3D7_1220900
- histone acetyltransferase (EC 2.3.1.48): PF3D7_1118600
- histone deacetylase 1 (EC 3.5.1.98): PF3D7_0925700
- methyltransferase (EC 2.1.1.43): PF3D7_1142700 (methyltransferase, putative)
- palmitoyltransferase DHHC5 (EC 2.3.1.225): PF3D7_1322500
- phd finger protein: PF3D7_0310200 (phd finger protein, putative)
- protein transport protein SEC13: PF3D7_1230700
- SET domain protein (EC 2.1.1.43): PF3D7_0629700 (SET domain protein, putative)
- SNF2 helicase (EC 3.6.4.12): PF3D7_1023900 (SNF2 helicase, putative chromodomain-helicase-DNA-binding protein 1 homolog, putative)
- survival motor neuron-like protein (EC 3.1.31.1): PF3D7_0323500
- tudor staphylococcal nuclease (EC 3.1.31.1): PF3D7_1136300

This is the pathway Methyl lysine binding modules readers

Category: Biochemistry > Post-translational - Single amino acid modification
